# HBO1-4.3 histone acetyltransferase complex
Organism: Mus musculus
Complex Portal accession: CPX-796
Also called: Ing4:Kiaa0215:Kat7:Meaf6 complex; Ing4:Phf16:Kat7:Meaf6 complex; Ing4:Jade3:Hbo1:Meaf6 complex; Ing4:Jade3:Hboa:Meaf6 complex; Ing4:Jade3:Myst2:Meaf6 complex; Ing4:Jade3:Kat7:Cenp-28 complex; Ing4:Jade3:Kat7:Eaf6 complex

Regulates chromatin modification and structure via histone acetylation. The HBO1 complex is a histone H4-specific acetyltransferase which targets H4K5/8/12 on chromatin and appears to be responsible for the bulk of histone H4 acetylation in vivo. It may also have a reduced activity toward histone H3. The p53 pathway appears to be a main target of the complex, at least in part through direct transcription regulation at the initiation site of p21/CDKN1A.

Properties: The Jade3 subunit acts as a scaffold protein for this complex and has two PHD-type zinc fingers which direct the acetylation of the H4 tail. There is no direct interaction between Kat7 and Ing4. Both subunits are bound to Jade3 that acts as a bridge to connect them. Meaf6 binds Jade3, but requires the presence of Ing4. The Ing4 subunit has a PHD-type zinc finger that mediates binding to histone H3 methylated at lysine 4 (H3K4me3), which appears to stimulate the activity of this complex.

Gene Ontology: regulation of DNA biosynthetic process (GO:2000278); H3 histone acetyltransferase activity (GO:0010484); nucleoplasm (GO:0005654); histone acetyltransferase complex (GO:0000123); regulation of cell cycle (GO:0051726); regulation of transcription, DNA-templated (GO:0006355); core promoter sequence-specific DNA binding (GO:0001046); regulation of cell growth (GO:0001558); DNA binding (GO:0003677); histone H4K5 acetyltransferase activity (GO:0043995); histone H4K8 acetyltransferase activity (GO:0043996); histone H4K12 acetyltransferase activity (GO:0043997)

Components:
1. zinc(2+) (CHEBI:29105)
2. Meaf6 (Chromatin modification-related protein MEAF6, UniProt Q2VPQ9)
3. Kat7 (Histone acetyltransferase KAT7, UniProt Q5SVQ0)
4. Jade3 (Protein Jade-3, UniProt Q6IE82)
5. Ing4 (Inhibitor of growth protein 4, UniProt Q8C0D7)

EC: 2.3.1.48
Rhea reactions: RHEA:45948
Evidence: biological system reconstruction evidence based on inference from background scientific knowledge used in manual assertion (ECO:0005547)